Organism: Arabidopsis thaliana
Source: PlantGSEA

Genes (68):
- AT1G76600 (poly polymerase)
- WRKY51 (WRKY DNA-binding protein 51)
- EXO70H5 (exocyst subunit exo70 family protein H5)
- EIF2 (eukaryotic translation initiation factor 2)
- AT1G69150 (Cysteine/Histidine-rich C1 domain family protein)
- CYCA1;1 (Cyclin A1;1)
- AT1G03250 (R3H domain protein)
- ARFD1A (ADP-ribosylation factor D1A)
- AT5G25080 (Sas10/Utp3/C1D family)
- XTH10 (xyloglucan endotransglucosylase/hydrolase 10)
- PUM15 (pumilio 15)
- AT5G04390 (C2H2-type zinc finger family protein)
- AT1G21680 (DPP6 N-terminal domain-like protein)
- AT3G11800 (Expp1 protein)
- AT3G50860 (Clathrin adaptor complex small chain family protein)
- AT3G18530 (ARM repeat superfamily protein)
- AT5G54145 (uncharacterized protein)
- GIP1
- ABCA2 (ATP-binding cassette A2)
- AT3G11810 (uncharacterized protein)
- AT5G54550 (hypothetical protein (DUF295))
- EXO70H8 (exocyst subunit exo70 family protein H8)
- AGC1.5 (AGC kinase 1.5)
- AT5G25070 (neurofilament light protein)
- GBF3 (G-box binding factor 3)
- ANTR2 (Major facilitator superfamily protein)
- NIMIN1 (NIM1-interacting 1)
- CYP707A3 (cytochrome P450, family 707, subfamily A, polypeptide 3)
- FDM2 (XH/XS domain-containing protein)
- AT3G13224 (RNA-binding (RRM/RBD/RNP motifs) family protein)
- AT5G22450 (spectrin beta chain, brain)
- AT5G61990 (Pentatricopeptide repeat (PPR) superfamily protein)
- AT1G79630 (Protein phosphatase 2C family protein)
- PGM
- CCD7 (carotenoid cleavage dioxygenase 7)
- AT1G03230 (Eukaryotic aspartyl protease family protein)
- AT3G27325 (hydrolases, acting on ester bond)
- AT5G51830 (pfkB-like carbohydrate kinase family protein)
- AT3G13820 (F-box and associated interaction domains-containing protein)
- AT3G50850 (Putative methyltransferase family protein)
- AT3G09470 (Major facilitator superfamily protein)
- AT5G67040 (F-box protein, putative (DUF295))
- WRR4 (Disease resistance protein (TIR-NBS-LRR class))
- CBF4 (C-repeat-binding factor 4)
- STV1 (Ribosomal protein L24e family protein)
- AT5G54540 (Uncharacterized conserved protein (UCP012943))
- AT4G08555 (uncharacterized protein)
- SRO4 (uncharacterized protein)
- AT5G66770 (GRAS family transcription factor)
- RIPK (Protein kinase superfamily protein)
- SRPK4 (ser/arg-rich protein kinase 4)
- HSPRO2 (ortholog of sugar beet HS1 PRO-1 2)
- AT1G03240 (uncharacterized protein)
- AT3G11780 (MD-2-related lipid recognition domain-containing protein / ML domain-containing protein)
- CYP82G1 (cytochrome P450, family 82, subfamily G, polypeptide 1)
- CYP83B1 (cytochrome P450, family 83, subfamily B, polypeptide 1)
- AT3G52060 (core-2/I-branching beta-1,6-N-acetylglucosaminyltransferase family protein)
- AT1G03220 (Eukaryotic aspartyl protease family protein)
- ASG3 (SNF2 domain-containing protein / helicase domain-containing protein)
- AT3G09450 (fusaric acid resistance family protein)
- IDD11 (indeterminate(ID)-domain 11)
- AT4G08550 (electron carrier/ protein disulfide oxidoreductase)
- AT5G54150 (uncharacterized protein)
- AT3G52070 (RNA/RNP complex-1-interacting phosphatase)
- BNQ3 (BANQUO 3)
- PR1 (pathogenesis-related protein 1)
- PTAC3 (plastid transcriptionally active 3)
- NANA (Eukaryotic aspartyl protease family protein)

Gene list: THIBAUD-NISSEN_ATH_WG1_UP
Up-rugulated-atH_WG1 (Table  S2 PubmedID:16824183)
Collection: Literature
